KLF5: pathway-derived functional interactions
Reactome functional interaction network. Organism: Homo sapiens.

- KLF5 acts on and is inhibited (-) by [activation, inhibition] NFKB1, NR2F2, RELA, TGFB1.
- KLF5 is acted on by [expression control] E2F6, EP300, MAX, NRF1, RARA, RARB, RARG, TAF1.
- KLF5 is functionally linked, without direction, to [same reaction] ADIRF, CEBPA, CEBPB, CEBPD, EBF1, SREBF1, SREBF2, ZNF467, ZNF638.